Mir195a (MGI:MGI:2676859)
GO-CAM causal activity model. Organism: Mus musculus.

Annotated activities:
- Mir195a acts causally upstream of or within sensory perception of sound [expression pattern: PMID 23646144]
- Mir195a acts causally upstream of or within myelination [direct assay: PMID 20805985]
- Mir195a acts causally upstream of or within long-term synaptic potentiation [expression pattern: PMID 25858512]
- Mir195a acts causally upstream of or within cellular response to estrogen stimulus [direct assay: PMID 18791161]
- Mir195a acts causally upstream of or within Wnt signaling pathway (occurs in skin) [direct assay: PMID 16682203]
Other statements:
- Mir195a (located in extracellular exosome) [direct assay: PMID 24205035]
- Mir195a (part of RISC complex) [direct assay: PMID 24205035]